DIS3 (SGD:S000005381)
GO-CAM causal activity model. Organism: Saccharomyces cerevisiae S288C.

Annotated activities:
- DIS3 has 3'-5'-RNA exonuclease activity [PMID 17173052, PMID 17643380]
- DIS3 has RNA endonuclease activity [PMID 19060886, PMID 19060898, PMID 19129231]
- DIS3 acts in rRNA catabolic process [PMID 10508172]
- DIS3 acts in nonfunctional rRNA decay [PMID 19481524]
- DIS3 acts in exonucleolytic trimming to generate mature 3'-end of 5.8S rRNA from tricistronic rRNA transcript (SSU-rRNA, 5.8S rRNA, LSU-rRNA) [PMID 10508172, PMID 9390555]
- DIS3 acts in mitochondrial RNA catabolic process [PMID 24143261]
- DIS3 acts occurs in mitochondrial inner membrane; part of mitochondrial RNA catabolic process [PMID 24143261]
- DIS3 acts in mRNA processing [PMID 27385342]
- DIS3 acts in regulatory ncRNA 3'-end processing [PMID 11352936]
- DIS3 acts in nuclear polyadenylation-dependent CUT catabolic process [PMID 15935759]
- DIS3 acts in TRAMP-dependent tRNA surveillance pathway [PMID 15145828, PMID 15828860, PMID 15935758, PMID 17643380]
- DIS3 acts in nuclear mRNA surveillance [PMID 11030620]
- DIS3 acts in nuclear polyadenylation-dependent rRNA catabolic process [PMID 16431988, PMID 18940861]
- DIS3 has tRNA binding [PMID 17643380]
Other statements:
- DIS3 (located in mitochondrion) [PMID 14576278]
- DIS3 (located in mitochondrion) [PMID 16823961]
- DIS3 (located in nucleolus) [PMID 22842922]
- DIS3 (located in nucleolus) [PMID 9562621]
- DIS3 (located in nucleus) [PMID 22842922]
- DIS3 (part of cytoplasmic exosome (RNase complex)) [PMID 10465791]
- DIS3 (part of cytoplasmic exosome (RNase complex)) [PMID 19046973]
- DIS3 (part of nuclear exosome (RNase complex)) [PMID 10465791]
- DIS3 (part of nuclear exosome (RNase complex)) [PMID 19046973]